SynGO synapse annotation of Slc6a1
Organism: Rattus norvegicus
Type: Gene Ontology causal activity model
Rationale: The paper describes cloning and functional expression of high-affinity GABA uptake system GAT-1. rule: NAS_MFCC-BP rationale: Protein has 'gamma-aminobutyric acid:sodium symporter activity (GO:0005332)' and is localized in the presynaptic membrane (show with high-resolution technique). The inference to term 'neurotransmitter reuptake (GO:0098810)' is trivial and non-controversial. Pinf_CC: [P23978] SynGO ID 86 (PMID:25120439, EM). Experimental description: "Rat brain GABA transporter protein, purified as described...", p. 1303
Gene products: Slc6a1

Annotated activities:
1. activity of Slc6a1 [PMID 1975955]
   part of: neurotransmitter reuptake [PMID 1975955]